A compound

Properties
- Formula: C16H16N2O2
- Exact mass: 268.1212
- Mol weight: 268.3104

Name of this compound: N,N'-Diacetylbenzidine
KEGG compound C19217
Also called: 4,4'-Diacetylbenzidine

Cross-references
- CAS: 613-35-4
- PubChem: 124489889
- ChEBI: 82308
